Pathway figure: Study progress of stathmin and MicroRNAs
Paper: Stathmin-dependent molecular targeting therapy for malignant tumor: the latest 5 years’ discoveries and developments. Rong Biaoxue, et al. J Transl Med. 2016;14:279. PMC5037901, F5

Caption: Study progress of stathmin and MicroRNAs. a Over-expression of miR-31 restores chemo-response by reducing stathmin expression; miR-101/stathmin pathway contributes to radioresistance in human NPC; down-regulation of miR-193b promotes migration and proliferation of tumor cells by targets stathmin; miR-223 regulates stathmin by JNK signaling pathway to regulate MPM cell motility; b up-regulation of miR193b reduces proliferation and migration by inhibiting stathmin and uPA; silencing of miR-210 promotes proliferation of cancerous cells; transfection of miR-142 and miR-223 decreases expression of stathmin and IGF-1R to inhibit proliferation of cancerous cells; c microrna-9 inhibits cell proliferation, vasculogenic mimicry and tumor growth through controlling stathmin expression; miR-101 suppresses autophagy via targets stathmin and down-regulation of miR-101 is linked to the increase of cellular proliferation and invasiveness. miRNAs small non-coding regulatory RNAs, JNK c-JunN-terminalkinase, uPA urokinase-type plasminogen activator, IGF-1R insulin-like growth factor-1 receptor, MPM malignant pleural mesothelioma
